WNT signaling pathways
The Multifaceted Role of WNT Signaling in Alzheimer’s Disease Onset and Age-Related Progression. William W. Kostes, et al. Cells. 2023 Apr;12(8). PMC10136584, F1

WNT signaling pathways. (A) Canonical WNT/𝛽-catenin signaling pathway. Absence of WNT ligand: WNT signaling is in an “off” state when a WNT ligand does not bind to the receptors Frizzled (Fz) and LRP5/6. In turn, the destruction complex (APC, Axin, CK1, GSK-3𝛽) will phosphorylate cytoplasmic 𝛽-catenin leading to proteosomal degradation. WNT binding: WNT signaling is turned “on” when a WNT ligand binds to the receptors Fz and LRP5/6. Following binding, the Disheveled (Dsh) scaffolding protein recruits and complexes with the destruction complex, subsequently impairing 𝛽-catenin phosphorylation and degradation. 𝛽-catenin will accumulate in the cytoplasm where it will translocate to the nucleus and interact with TCF/LEF factors to regulate transcription of WNT target genes. (B) Non-canonical WNT/Planar Cell Polarity (PCP) signaling pathway. Activation of WNT/PCP is independent of 𝛽-catenin and does not require WNT ligand binding to LRP5/6 receptor. After WNT ligand binding, Dsh is activated which then activates RhoA and Rac1, resulting in activation of ROCK and JNK signaling, respectively. Activation of these signaling pathways mediate cytoskeleton remodeling, cell polarity, and cell motility. (C) Non-canonical WNT/Ca2+ signaling pathway. WNT ligands bind to Fz inducing the activation and recruitment of Dsh and G-proteins. Here, Dsh activates phosphodiesterase PDE which inhibits PKG and subsequent release of calcium ions. In addition, Dsh activation induces expression of PLC which functions to activate IP3 and DAG. IP3 promotes the release of calcium ions which activates expression of: Calcineurin and subsequently NFAT leading to greater control of cell polarity, CAMKII which induces TAK1 and NLK to repress WNT target gene transcription, and lastly, PKC which promotes CDC42 expression and downstream cytoskeletal rearrangement.

Text mining of the figure suggests these Homo sapiens genes: LRP5, LRP6, APC, RHOA, DAAM1, CAT, CDC42, NLK
